RPC25 (SGD:S000001627)
Organism: Saccharomyces cerevisiae S288C
Type: Gene Ontology causal activity model

Annotated activities:
- RPC25 acts in tRNA transcription by RNA polymerase III [PMID 15612920]
- RPC25 acts in transcription initiation at RNA polymerase III promoter [PMID 15612920]
Other statements:
- RPC25 (contributes to DNA-directed RNA polymerase activity) [PMID 3905793]
- RPC25 (part of RNA polymerase III complex) [PMID 10611227]